lophenol (cpd24476) in ModelSEED biochemistry

formula C28H48O, charge 0, mass 400.0; SMILES CC(C)CCC[C@@H](C)C1CCC2C3=CCC4[C@H](C)[C@@H](O)CC[C@]4(C)C3CC[C@@]21C; InChIKey LMYZQUNLYGJIHI-HHBKRKAPSA-N

MetaCyc CPD-4185

Formed in:
- 4alpha-methyl-cholesta-8-enol <=> lophenol (rxn23918, EC 5.3.3.-)
Consumed in:
- S-Adenosyl-homocysteine + H+ + lophenol <=> S-Adenosyl-L-methionine + Lathosterol (rxn23919)